Complex: SIN3B histone deacetylase complex
Organism: Mus musculus
Complex Portal accession: CPX-3444
Also called: Sin3/HDAC corepressor complex; mSIN3B complex; SIN3B-like complex; Sin3/HDAC co-repressor complex

A histone deacetylation complex (HDAC) that negatively regulates gene expression especially of genes regulating G1/S and G2/M cell cycle transitions as well as cell differentiation. Interacts with the Rb family of proteins (Rb [P13405], Rbl1/p107 [Q64701], and Rbl2/p130 [Q64700]) and E2f4 (Q8R0K9) downstream of the transcription start sites to repress the transcription of E2F target genes during cell cycle withdrawal. Probably does not directly bind to DNA but is recruited to gene promoters by specific transcription factor such as Rest (Q8VIG1), Rb (P13405), Hbp1 (Q8R316), the Myc‐inhibitors Mxi1 (P50540) and Mad1l1/MAD1 (Q9WTX8), Klf13 (Q9JJZ6), Foxk1 (P42128) and Foxk2 (Q3UCQ1) as well as with the nuclear hormone repressors, Ncor1 (Q60974) and Ncor2/SMRT (Q9WU42) and/or SWI/SNF chromatin remodelling complexes. Binds H3K4me2 and H3K4me3 histones via subunits Ing1 and Ing2 and hypoacetylated histones via subunits Rbbp4 and Rbbp7. Unlike the SIN3A complex (CPX-3443) it is only found in differentiated cells. May include several accessory proteins such as Bahcc1 (Q3UHR0), Bbx (Q8VBW5), Irs4 (Q9Z0Y7), Phf23 (Q8BSN5), Sap18 (O55128) and Tnrc18 (Q80WC3).

Properties: MW: approx 1.2 MDa

Gene Ontology: histone binding (GO:0042393); Sin3-type complex (GO:0070822); nucleus (GO:0005634); negative regulation of cell migration (GO:0030336); negative regulation of transcription by RNA polymerase II (GO:0000122); histone deacetylase activity (GO:0004407)

Components:
- Arid4b (AT-rich interactive domain-containing protein 4B, UniProt A2CG63)
- Arid4a (AT-rich interactive domain-containing protein 4A, UniProt F8VPQ2)
- Hdac1 (Histone deacetylase 1, UniProt O09106)
- Sap30 (Histone deacetylase complex subunit SAP30, UniProt O88574)
- Hdac2 (Histone deacetylase 2, UniProt P70288)
- Brms1l (Breast cancer metastasis-suppressor 1-like protein, UniProt Q3U1T3)
- Sap30l (Histone deacetylase complex subunit SAP30L, UniProt Q5SQF8)
- Rbbp4 (Histone-binding protein RBBP4, UniProt Q60972)
- Rbbp7 (Histone-binding protein RBBP7, UniProt Q60973)
- Sin3b (Paired amphipathic helix protein Sin3b, UniProt Q62141)
- Sap130 (Histone deacetylase complex subunit SAP130, UniProt Q8BIH0)
- Suds3 (Sin3 histone deacetylase corepressor complex component SDS3, UniProt Q8BR65)
- Brms1 (Breast cancer metastasis-suppressor 1 homolog, UniProt Q99N20)
- Ing2 (Inhibitor of growth protein 2, UniProt Q9ESK4)
- Ing1 (Inhibitor of growth protein 1, UniProt Q9QXV3)

EC: 3.5.1.98
Rhea reactions: RHEA:58196
Evidence: biological system reconstruction evidence based on inference from background scientific knowledge used in manual assertion (ECO:0005547)
References: PMID 24189169, PMID 11238380, PMID 14559996, PMID 20142042, PMID 33800128